RHEA:30367: adenosylcobalamin/alpha-ribazole phosphatase

Enzyme classification: EC 3.1.3.73, adenosylcobalamin/alpha-ribazole phosphatase
Equation: adenosylcob(III)alamin 5'-phosphate + H2O = adenosylcob(III)alamin + phosphate
Participants:
- adenosylcob(III)alamin 5'-phosphate [adenosylcobalamin 5'-phosphate(2−)]: CHEBI:60493; formula C72H99CoN18O20P2, charge -2; SMILES CC1=C2N3[C@@H]4[C@H](CC(N)=O)[C@@]2(C)CCC(=O)NC[C@@H](C)OP(=O)([O-])O[C@H]2[C@@H](O)[C@H](O[C@@H]2COP(=O)([O-])[O-])n2c[n+](c5cc(C)c(C)cc52)[Co-3]325(C[C@H]3O[C@@H](n6cnc7c(N)ncnc76)[C@H](O)[C@@H]3O)[N+]3=C1[C@@H](CCC(N)=O)C(C)(C)C3=CC1=[N+]2C(=C(C)C2=[N+]5[C@]4(C)[C@@](C)(CC(N)=O)[C@@H]2CCC(N)=O)[C@@](C)(CC(N)=O)[C@@H]1CCC(N)=O
- H2O [water]: CHEBI:15377; formula H2O, charge 0; SMILES O
- adenosylcob(III)alamin [cobamamide]: CHEBI:18408; formula C72H100CoN18O17P, charge 0; SMILES CC1=C2N3[C@@H]4[C@H](CC(N)=O)[C@@]2(C)CCC(=O)NC[C@@H](C)OP(=O)([O-])O[C@H]2[C@@H](O)[C@H](O[C@@H]2CO)n2c[n+](c5cc(C)c(C)cc52)[Co-3]325(C[C@H]3O[C@@H](n6cnc7c(N)ncnc76)[C@H](O)[C@@H]3O)[N+]3=C1[C@@H](CCC(N)=O)C(C)(C)C3=CC1=[N+]2C(=C(C)C2=[N+]5[C@]4(C)[C@@](C)(CC(N)=O)[C@@H]2CCC(N)=O)[C@@](C)(CC(N)=O)[C@@H]1CCC(N)=O
- phosphate [hydrogenphosphate]: CHEBI:43474; formula HO4P, charge -2; SMILES O=P([O-])([O-])O
Reaction SMILES (left to right): [H][C@]12[C@H](CC(N)=O)[C@@]3(C)CCC(=O)NC[C@@H](C)OP(=O)([O-])O[C@H]4[C@@H](O)[C@H](O[C@@H]4COP(=O)([O-])[O-])N4/C=[N+](\C5=CC(C)=C(C)C=C54)[Co-3]456(C[C@H]7O[C@@H](N8/C=N\C9=C8N=CN=C9N)[C@H](O)[C@@H]7O)N1C3=C(C)C1=[N+]4/C(=C\C3=[N+]5/C(=C(/C)C4=[N+]6[C@]2(C)[C@@](C)(CC(N)=O)[C@@H]4CCC(N)=O)[C@@](C)(CC(N)=O)[C@@H]3CCC(N)=O)C(C)(C)[C@@H]1CCC(N)=O.[H]O[H]>>[H][C@]12[C@H](CC(N)=O)[C@@]3(C)CCC(=O)NC[C@@H](C)OP(=O)([O-])O[C@H]4[C@@H](O)[C@H](O[C@@H]4CO)N4/C=[N+](\C5=CC(C)=C(C)C=C54)[Co-3]456(C[C@H]7O[C@@H](N8/C=N\C9=C8N=CN=C9N)[C@H](O)[C@@H]7O)N1C3=C(C)C1=[N+]4/C(=C\C3=[N+]5/C(=C(/C)C4=[N+]6[C@]2(C)[C@@](C)(CC(N)=O)[C@@H]4CCC(N)=O)[C@@](C)(CC(N)=O)[C@@H]3CCC(N)=O)C(C)(C)[C@@H]1CCC(N)=O.O=P([O-])([O-])O
Status: approved, chemically balanced.
Cross-references: EcoCyc RXN-8770; MetaCyc RXN-8770; KEGG R04594

Enzymes curated in Swiss-Prot (4 proteins, 4 organisms):
- Salmonella typhimurium (strain LT2 / SGSC1412 / ATCC 700720): cobC, Adenosylcobalamin/alpha-ribazole phosphatase (P39701; experimental; PMID:17209023, PMID:7929373)
- Escherichia coli (strain K12): cobC, Adenosylcobalamin/alpha-ribazole phosphatase (P52086; by similarity)
- Mycobacterium tuberculosis (strain ATCC 25618 / H37Rv): Rv2228c, Bifunctional protein Rv2228c (P9WLH5; by similarity)
- Salmonella typhi: cobC, Adenosylcobalamin/alpha-ribazole phosphatase (P58652; by similarity)

Literature: PMID:7929373, PMID:12195810, PMID:17209023
